Pathway: CMP-3-deoxy-D-manno-octulosonate biosynthesis
Organism: Neisseria meningitidis serogroup C / serotype 2a (strain ATCC 700532 / DSM 15464 / FAM18)

Class: Nucleotide-sugar biosynthesis

Sub-pathway: CMP-3-deoxy-D-manno-octulosonate from 3-deoxy-D-manno-octulosonate and CTP
Step 1 of 1: 3-deoxy-manno-octulosonate cytidylyltransferase, gene kdsB (NMC0624), UniProt A1KST6, EC 2.7.7.38
  3-deoxy-alpha-D-manno-oct-2-ulosonate + CTP = CMP-3-deoxy-beta-D-manno-octulosonate + diphosphate [RHEA:23448]
  Location: Cytoplasm
  Function: Activates KDO (a required 8-carbon sugar) for incorporation into bacterial lipopolysaccharide in Gram-negative bacteria.
  Evidence for the pathway: by sequence model
